serine 3-dehydrogenase (NADP+)
KEGG ortholog K05886
Symbol: sdh
EC: 1.1.1.276

[Functional classification]
KEGG Orthology (KO) > Not Included in Pathway or Brite > Unclassified: metabolism > Enzymes with EC numbers
Enzymes > 1. Oxidoreductases > 1.1  Acting on the CH-OH group of donors > 1.1.1  With NAD+ or NADP+ as acceptor > 1.1.1.276  serine 3-dehydrogenase (NADP+)

[Cross-references]
COG: COG4221
GO: 0031132

[References]
Chowdhury EK et al. A novel NADP(+)-dependent serine dehydrogenase from Agrobacterium tumefaciens. Biosci Biotechnol Biochem 61:152-7 (1997) PMID:9028042
Fujisawa H et al. Cloning and sequencing of the serine dehydrogenase gene from Agrobacterium tumefaciens. Biosci Biotechnol Biochem 66:1137-9 (2002) doi:10.1271/bbb.66.1137
